Pathway figure: Ethylene signal transduction and the control of juvenile to adult phase transitions in the leaf
Paper: Ethylene and the regulation of plant development. G Eric Schaller. BMC Biol. 2012;10:9-9. PMC3282650, F1
Text mining of the figure suggests these Homo sapiens genes: SLC31A1, ERF, IL5

Caption: Ethylene signal transduction and the control of juvenile to adult phase transitions in the leaf. The pathway for ethylene signal transduction involves positive and negative regulators that culminate in transcriptional regulation by the EIN3-like family of transcription factors. Among the ethylene-responsive genes are some that encode additional transcription factors such as those of the ethylene response factor (ERF) and ethylene response DNA-binding factor (EDF) families. The pharmacological agents aminoethoxyvinylglycine (AVG) and silver can be used to inhibit ethylene responses through their ability to target ethylene biosynthesis or the receptors, respectively. One effect of ethylene is to stimulate the juvenile to adult phase transition of leaves. The transcription factor FUS3 negatively regulates the effects of ethylene on this developmental process. The juvenile to adult leaf morphology series shown is from Figure 3A in Lumba et al. [].
